an N(2)-(1-hydroxy-2-oxopropyl)-guanosine in RNA (cpd42787) in ModelSEED biochemistry

Formed in:
- 2-Oxopropanal + a guanosine in RNA <=> an N(2)-(1-hydroxy-2-oxopropyl)-guanosine in RNA (rxn54263)
Consumed in:
- H2O + an N(2)-(1-hydroxy-2-oxopropyl)-guanosine in RNA <=> H+ + Lactate + a guanosine in RNA (rxn54264)